Lebercilin complex
Organism: Sus scrofa
Source: CORUM 5.0

Subunits:
DCTN1
DCTN2
HSPA1A
LCA5
NCL
NPM1
YWHAE